succinate:quinone oxidoreductase

Organism: Escherichia coli K-12
Cofactors: 4Fe-4S, FAD, ferroheme b, 2Fe-2S, 3Fe-4S iron-sulfur cluster

Reactions catalysed:
Succinic acid + Ubiquinone-1 => Ubiquinol-1 + Fumaric acid
Succinic acid + Ubiquinone-2 => Fumaric acid + Ubiquinol-2
Succinic acid + Ubiquinone-3 => Fumaric acid + Ubiquinol-3
Succinic acid + Ubiquinone-4 => Fumaric acid + Ubiquinol-4
Succinic acid + Ubiquinone-5 => Fumaric acid + Ubiquinol-5
Succinic acid + Ubiquinone-6 => Fumaric acid + Ubiquinol-6
Succinic acid + Ubiquinone-7 => Fumaric acid + Ubiquinol-7
Succinic acid + Ubiquinone-8 => Fumaric acid + Ubiquinol-8
Succinic acid + Ubiquinone-9 => Fumaric acid + Ubiquinol-9
Succinic acid + Ubiquinone-10 => Fumaric acid + Ubiquinol-10
Ubiquinone-0 + Succinic acid => Ubiquinol-0 + Fumaric acid

Subunits:
  succinate:quinone oxidoreductase, FAD binding protein (SdhA, UniProt P0AC41)
succinate dehydrogenase, FeS subunit (sdhB, UniProt P07014)
succinate dehydrogenase (sdhC, UniProt P69054)
succinate dehydrogenase fumarate reductase, membrane anchor subunit (sdhD, UniProt P0AC44)